Type: protein
Organism: Homo sapiens

Curated causal relations that act on it:
FGFR1 (Fibroblast growth factor receptor 1) up-regulates the activity of [this protein] by phosphorylation.
  Evidence (PMID 30061390; Homo sapiens): FGFR1 mediated [this protein] loading mediates cargo specificity during intraflagellar transport in inner ear hair-cell kinocilia. We find that on activation, FGFR1 binds and phosphorylates [this protein].

Regulated entity: PCDH15
Identifier: Q96QU1
Protein name: Protocadherin-15